XDP (cpd00972) in ModelSEED biochemistry

formula C10H11N4O12P2, charge -3, mass 442.0; SMILES O=c1[nH]c(=O)c2ncn([C@@H]3O[C@H](COP(=O)([O-])OP(=O)([O-])[O-])[C@@H](O)[C@H]3O)c2[nH]1; InChIKey YMOPVQQBWLGDOD-UUOKFMHZSA-K

Synonyms: 5'-O-[(phosphonatooxy)phosphinato]xanthosine; XDP trianion; Xanthosine 5'-pyrophosphate; xanthosine 5' diphosphate(3--); xanthosine 5'-diphosphate; xanthosine diphosphate

KEGG C01337; MetaCyc XDP; ChEBI 59884; BiGG xdp

Formed in:
- H2O + XTP => Phosphate + H+ + XDP (rxn09012, EC 3.6.1.-, 3.6.1.15)
Consumed in:
- H2O + XDP => Phosphate + H+ + XMP (rxn50358)